Nfat5 (MGI:MGI:1859333)
Organism: Mus musculus
Type: Gene Ontology causal activity model

Annotated activities:
- Nfat5 has DNA binding [PMID 15790681]
- Nfat5 has DNA-binding transcription factor activity [PMID 11233530]
- Nfat5 acts causally upstream of or within positive regulation of gene expression (input Gata3) [PMID 21357543]
- Nfat5 acts causally upstream of or within regulation of calcineurin-NFAT signaling cascade [PMID 19188439]
- Nfat5 acts causally upstream of or within positive regulation of transcription by RNA polymerase II [PMID 11934689]
- Nfat5 acts causally upstream of or within cytokine production [PMID 15790681]
- Nfat5 acts causally upstream of or within DNA-templated transcription [PMID 11233530]
Other statements:
- Nfat5 (located in cytoplasm) [PMID 11934689]
- Nfat5 (located in nucleus) [PMID 10860829]